free phenylpropanoid acid biosynthesis (MetaCyc pathway)

6 reactions in ModelSEED biochemistry, ordered through shared intermediates.

1. NADPH + O2 + H+ + 4-Coumarate => H2O + NADP + Caffeate
  RXN-1103.c, rxn21324
2. S-Adenosyl-L-methionine + Caffeate <=> S-Adenosyl-homocysteine + H+ + Ferulate
  S-Adenosyl-L-methionine:3,4-dihydroxy-trans-cinnamate 3-O-methyltransferase, rxn02414; EC 2.1.1.68
3. NADPH + O2 + H+ + Ferulate => H2O + NADP + 5-Hydroxyferulate
  R07440, rxn02554; EC 1.14.13.-
4. S-Adenosyl-L-methionine + 5-Hydroxyferulate <=> S-Adenosyl-homocysteine + H+ + Sinapate
  S-Adenosyl-L-methionine:3,4-dihydroxy-trans-cinnamate 3-O-methyltransferase, rxn01712; EC 2.1.1.68
5. O2 + 4-Coumarate + Reduced flavin <=> H2O + H+ + Caffeate + Flavin
  unnamed reaction, rxn43159; EC 1.14.14.96
6. O2 + Ferulate + Reduced flavin <=> H2O + Flavin
  unnamed reaction, rxn43078

Classes: Cinnamate Biosynthesis; Phenylpropanoid Derivative Biosynthesis; Secondary Metabolite Biosynthesis